LPS lipid A biosynthesis in Wolbachia sp. subsp. Brugia malayi (strain TRS)

Class: Bacterial outer membrane biogenesis

Member: Bifunctional protein GlmU, gene glmU (Wbm0088), UniProt Q5GTJ4, EC 2.7.7.23, 2.3.1.157
  alpha-D-glucosamine 1-phosphate + acetyl-CoA = N-acetyl-alpha-D-glucosamine 1-phosphate + CoA + H(+) [RHEA:13725]
  N-acetyl-alpha-D-glucosamine 1-phosphate + UTP + H(+) = UDP-N-acetyl-alpha-D-glucosamine + diphosphate [RHEA:13509]
  Cofactors: Mg(2+)
  Location: Cytoplasm
  Function: Catalyzes the last two sequential reactions in the de novo biosynthetic pathway for UDP-N-acetylglucosamine (UDP-GlcNAc). The C-terminal domain catalyzes the transfer of acetyl group from acetyl coenzyme A to glucosamine-1-phosphate (GlcN-1-P) to produce N-acetylglucosamine-1-phosphate (GlcNAc-1-P), which is converted into UDP-GlcNAc by the transfer of uridine 5-monophosphate (from uridine 5-triphosphate), a reaction catalyzed by the N-terminal domain.
  Evidence for the pathway: by sequence model
